MNXR105615: Y+LAT2 Utilized transport

Reaction: Na(+) (MNXM27) [side 1] + glycine (MNXM29) [side 1] + L-glutamine (MNXM37) [side 2] = Na(+) (MNXM27) [side 2] + glycine (MNXM29) [side 2] + L-glutamine (MNXM37) [side 1]
Mass and charge balanced. Transport between compartments.
Compounds:
- Na(+) (MNXM27; chebi:29101), Na, charge 1, SMILES [Na+]
- glycine (MNXM29; chebi:57305), C2H5NO2, charge 0, SMILES [NH3+]CC(=O)[O-]
- L-glutamine (MNXM37; chebi:58359), C5H10N2O3, charge 0, SMILES NC(=O)CC[C@H]([NH3+])C(=O)[O-]

The same reaction in each source database:
- BiGG r1673 (Y+LAT2 Utilized transport): Glycine [cytosol] + Sodium [cytosol] + L-Glutamine [extracellular] = L-Glutamine [cytosol] + Glycine [extracellular] + Sodium [extracellular]
- VMH r1673: Sodium [extracellular] + L-glutamine [cytosol] + Glycine [extracellular] => Sodium [cytosol] + L-glutamine [extracellular] + Glycine [cytosol]
